# dfp1

Organism: Schizosaccharomyces pombe
Source: Gene Ontology annotations (PomBase)

Activated targets (1):
- hsk1 (SPBC776.12c), Dbf4(Dfp1)-dependent protein kinase Hsk1: target of protein serine/threonine kinase activator activity, experiment, during or as part of positive regulation of DNA replication initiation, PMID 10409743; target of protein serine/threonine kinase activator activity, direct assay, PMID 10411894

Regulator gene: SPCC550.13, Hsk1-Dfp1 kinase complex regulatory subunit Dfp1
